Nicotinate and nicotinamide metabolism in Acinetobacter baumannii ATCC 19606 = CIP 70.34 = JCM 6841
Subsystem of Curated model of A. baumannii ATCC 19606 (BioModels MODEL2406250008), a genome-scale metabolic model of Acinetobacter baumannii ATCC 19606 = CIP 70.34 = JCM 6841. It holds 19 reactions and 23 genes.

- NAD+ + ATP => NADP+ + ADP in the cytoplasm. ATP:NAD+ 2'-phosphotransferase (EC 2.7.1.23), encoded by PROKKA_02344.
- NADP+ [cytoplasm] + NADH [cytoplasm] + External H+ [extracellular] => NADPH [cytoplasm] + NAD+ [cytoplasm] + H+ [cytoplasm]. NADPH:NAD+ oxidoreductase (EC 1.6.1.1, 1.6.1.2, 1.6.1.3), encoded by (PROKKA_00574 and PROKKA_00573 and PROKKA_00575) or PROKKA_02220.
- ATP + Nicotinamide D-ribonucleotide => Diphosphate + NAD+ in the cytoplasm. ATP:nicotinamide-nucleotide adenylyltransferase (EC 2.7.7.1, 2.7.7.18), encoded by PROKKA_02024.
- L-Aspartate + Oxygen => Iminoaspartate + Hydrogen peroxide in the cytoplasm. L-aspartate:oxygen oxidoreductase (EC 1.4.3.16), encoded by PROKKA_02043.
- Iminoaspartate + Glycerone phosphate => Quinolinate + Orthophosphate + 2 H2O in the cytoplasm. glycerone phosphate:iminosuccinate alkyltransferase (cyclizing) (EC 2.5.1.72), encoded by PROKKA_00485.
- Quinolinate + 5-Phospho-alpha-D-ribose 1-diphosphate => Nicotinate D-ribonucleotide + CO2 + Diphosphate in the cytoplasm. Nicotinate-nucleotide:pyrophosphate phosphoribosyltransferase (carboxylating) (EC 2.4.2.19), encoded by PROKKA_01062.
- H2O + Nicotinamide D-ribonucleotide <=> Ammonia + Nicotinate D-ribonucleotide in the cytoplasm. nicotinamide-D-ribonucleotide amidohydrolase (EC 3.5.1.42), encoded by PROKKA_03440.
- Deamino-NAD+ + H2O <=> AMP + Nicotinate D-ribonucleotide in the cytoplasm. Deamino-NAD+ nucleotidohydrolase (EC 3.6.1.9, 3.6.1.22), encoded by PROKKA_00023.
- Nicotinate D-ribonucleotide + ATP => Diphosphate + Deamino-NAD+ in the cytoplasm. ATP:nicotinamide-nucleotide adenylyltransferase (EC 2.7.7.1, 2.7.7.18), encoded by PROKKA_02024 or PROKKA_02024.
- Deamino-NAD+ + ATP + L-Glutamine + H2O => NAD+ + AMP + Diphosphate + L-Glutamate in the cytoplasm. Deamido-NAD+:L-glutamine amido-ligase (AMP-forming) (EC 6.3.5.1), encoded by PROKKA_00087.
- Nicotinate D-ribonucleotide => Nicotinate D-ribonucleoside + Orthophosphate in the cytoplasm. nicotinate D-ribonucleotide phosphohydrolase (EC 3.1.3.5, 3.1.3.-), encoded by PROKKA_02917 or PROKKA_02138 or PROKKA_02874.
- Diphosphate + Nicotinamide D-ribonucleotide <=> 5-Phospho-alpha-D-ribose 1-diphosphate + Nicotinamide in the cytoplasm. nicotinamide-D-ribonucleotide:diphosphate phospho-alpha-D-ribosyltransferase (EC 2.4.2.12), encoded by PROKKA_02851.
- ATP + 2 H2O + Nicotinate + 5-Phospho-alpha-D-ribose 1-diphosphate => Nicotinate D-ribonucleotide + Diphosphate + ADP + Orthophosphate in the cytoplasm. 5-phospho-alpha-D-ribose 1-diphosphate:nicotinate ligase (ADP, diphosphate-forming) (EC 6.3.4.21), encoded by PROKKA_01279.
- Nicotinamide + H2O => Nicotinate + Ammonia in the cytoplasm. Nicotinamide amidohydrolase (EC 3.5.1.19), encoded by PROKKA_01317.
- Nicotinamide D-ribonucleotide + H2O => Nicotinamide-beta-riboside + Orthophosphate in the cytoplasm. nicotinamide ribonucleotide phosphohydrolase (EC 3.1.3.5, 3.1.3.-), encoded by PROKKA_02917 or PROKKA_02138 or PROKKA_02874.
- 2 Hydrogen peroxide => 2 H2O + Oxygen in the cytoplasm. Peroxidase (EC 1.2.3.1), encoded by PROKKA_03693 or PROKKA_01281 or PROKKA_03760 or PROKKA_00720.
- L-Aspartate + NADP+ => Iminoaspartate + NADPH + H+ in the cytoplasm. L-aspartate:NADP+ oxidoreductase (deaminating) (EC 1.4.1.21), encoded by PROKKA_00218.
- L-Aspartate + NAD+ => Iminoaspartate + NADH + H+ in the cytoplasm. L-aspartate:NAD+ oxidoreductase (deaminating) (EC 1.4.1.21), encoded by PROKKA_00218.
- L-Aspartate + Fumarate => Iminoaspartate + Succinate in the cytoplasm. L-aspartate oxidase (EC 1.4.3.16), encoded by PROKKA_02043.